# ISL1 (ISL LIM homeobox 1)

Organism: Homo sapiens
Source: OmniPath curated transcription factor targets

Targets, with the resources that list them (3):
- FGF10 (fibroblast growth factor 10): CollecTRI, DoRothEA, ExTRI, Pavlidis2021, TRRUST; PMID 22303449, 23093675
- GCG (glucagon): ARACNe-GTEx, CollecTRI, DoRothEA, ExTRI, NTNU.Curated, TRRUST; PMID 12716747, 14664703, 14765989, 21824252
- MEF2C (myocyte enhancer factor 2C): CollecTRI, DoRothEA, ExTRI, NTNU.Curated, Pavlidis2021, TRRUST; PMID 15253934, 15843409, 23152444, 24147056
